Ligand: Pico145
Type: synthetic organic

Targets:
TRPC4 [TRPC4] (channel blocker, inhibition; pIC50 9.5; human; PMID 28325835)
TRPC5 [TRPC5] (channel blocker, inhibition; pIC50 8.9; human; PMID 28325835)